MNXR163016: 2 4 6 dinitrotoluene meisenheimer dihydrideTNT derived hydroxylamines condensation

Reaction: nitrite + N N bis 3 5 dinitrotolyl amine + H2O = 4 Hydroxylamino 2 6 dinitrotoluene + 2 4 6 trinitrotoluene Meisenheimer dihydride complex
Not balanced or not checked.

The same reaction in each source database:
- BiGG TNTHAC1 (2 4 6 dinitrotoluene meisenheimer dihydrideTNT derived hydroxylamines condensation): H2O H2O + Nitrite + N N bis 3 5 dinitrotolyl  amine = 4 Hydroxylamino 2 6 dinitrotoluene + 2 4 6 trinitrotoluene  Meisenheimer dihydride complex
